NOS1 (nitric oxide synthase 1 (neuronal))
Signalling relations curated in SPIKE. Organism: Homo sapiens.

- Downstream: NOS1 inhibits (-) NFKBIA. Tyrosine nitration of IkappaBalpha [Yakovlev 2007, PMID 17910475]
- Downstream: NOS1 activates (+) HDAC2. Nitrosylation [Lukosz 2009, PMID 19737086]
- Interacts with: PTPRN (IP) [PMID 16713569]; VAC14 [PMID 17161399]